NAD(+) biosynthesis in Campylobacter jejuni subsp. jejuni serotype O:6 (strain 81116 / NCTC 11828)

Class: Cofactor biosynthesis

Sub-pathway: deamido-NAD(+) from nicotinate D-ribonucleotide
Step 1 of 1: Probable nicotinate-nucleotide adenylyltransferase, gene nadD (C8J_1318), UniProt A8FN79, EC 2.7.7.18
  nicotinate beta-D-ribonucleotide + ATP + H(+) = deamido-NAD(+) + diphosphate [RHEA:22860]
  Function: Catalyzes the reversible adenylation of nicotinate mononucleotide (NaMN) to nicotinic acid adenine dinucleotide (NaAD).
  Evidence for the pathway: by sequence model

Sub-pathway: NAD(+) from deamido-NAD(+) (ammonia route)
Step 1 of 1: NH(3)-dependent NAD(+) synthetase, gene nadE (C8J_0761), UniProt A8FLM3, EC 6.3.1.5
  deamido-NAD(+) + NH4(+) + ATP = AMP + diphosphate + NAD(+) + H(+) [RHEA:21188]
  Evidence for the pathway: by sequence model
